EC 2.7.1.39: homoserine kinase (BRENDA) (part 2 of 2)
Reaction: ATP + L-homoserine = ADP + O-phospho-L-homoserine

Brewer, H.C.; Hawkins, N.D.; Hammond-Kosack, K.E. Mutations in the Arabidopsis homoserine kinase gene DMR1 confer enhanced resistance to Fusarium culmorum and F. graminearum (2014), BMC Plant Biol., 14, 317.
Organisms: Arabidopsis thaliana
Protein: HSK (Q8L7R2)
Natural substrates and products: ATP + L-homoserine -> ADP + O-phospho-L-homoserine
Function: malfunction (mutations in the Arabidopsis homoserine kinase gene DMR1 confer enhanced resistance to Fusarium culmorum and Fusarium graminearum which cause Fusarium Ear Blight disease on small grain cereals)
Source tissue: leaf
Names used: DMR1

Petit, C.; Kim, Y.; Lee, S.K.; Brown, J.; Larsen, E.; Ronning, D.R.; Suh, J.W.; Kang, C.M. Reduction of feedback inhibition in homoserine kinase (ThrB) of Corynebacterium glutamicum enhances L-threonine biosynthesis (2018), ACS omega, 3, 1178-1186 .
Organisms: Corynebacterium glutamicum, Corynebacterium glutamicum ATCC 13032, Corynebacterium glutamicum BCRC 11384, Corynebacterium glutamicum DSM 20300, Corynebacterium glutamicum JCM 1318, Corynebacterium glutamicum LMG 3730, Corynebacterium glutamicum NCIMB 10025
Protein: thrB (P07128) [Corynebacterium glutamicum, Corynebacterium glutamicum ATCC 13032, Corynebacterium glutamicum BCRC 11384, Corynebacterium glutamicum DSM 20300, Corynebacterium glutamicum JCM 1318, Corynebacterium glutamicum LMG 3730, Corynebacterium glutamicum NCIMB 10025]
Natural substrates and products: ATP + L-homoserine -> ADP + O-phospho-L-homoserine [Corynebacterium glutamicum, Corynebacterium glutamicum LMG 3730, Corynebacterium glutamicum BCRC 11384, Corynebacterium glutamicum ATCC 13032, Corynebacterium glutamicum JCM 1318, Corynebacterium glutamicum NCIMB 10025, Corynebacterium glutamicum DSM 20300]
Metals and ions: Mg2+ (required) [Corynebacterium glutamicum]
Inhibitors (-): L-threonine (competitive inhibition, interaction with ThrB residue A20 is important. Highly reduced inhibition of enzyme mutant A20G. The changes in L-threonine affinity to the CglThrB-A20G active site derive from loss of van der Waals interactions) [Corynebacterium glutamicum]
Function: a conserved active-site alanine residue, A20, in CThrB (CglThrB) is important for differential interactions with L-threonine and L-homoserine [Corynebacterium glutamicum]
Variants: A20G (site-directed mutagenesis, the mutant retains wild-type enzymatic activity, with dramatically decreased feedback inhibition by L-threonine. The changes in L-threonine affinity to the CglThrB-A20G active site derive from loss of van der Waals interactions) [Corynebacterium glutamicum]; A20L (site-directed mutagenesis) [Corynebacterium glutamicum]; A20S (site-directed mutagenesis) [Corynebacterium glutamicum]; A20V (site-directed mutagenesis) [Corynebacterium glutamicum]; engineering of Corynebacterium glutamicum to increase production of L-threonine, the attempt is to render the active site of Corynebacterium glutamicum ThrB (CglThrB) more selective toward L-homoserine than L-threonine [Corynebacterium glutamicum]
Subunits: Corynebacterium glutamicum CbThrB crystal structure (PDB ID 5WAT) comparison with the crystal structure of Methanocaldococcus jannaschii ThrB with bound L-Thr or L-homoserine (MjaThrB, PDB ID 1H72 or 1H73), overview [Corynebacterium glutamicum]
pH optimum: 7.8 (assay at) [Corynebacterium glutamicum]
Temperature optimum: 27 °C (assay at) [Corynebacterium glutamicum]
Crystal structure: purified recombinant His-tagged enzyme in apoform or with either methionine or ATPgammaS and cysteine, hanging drop vapor diffusion method, mixing of 0.002 ml of 16.2 mg/ml protein in 20 mM Tris, pH 7.5, 150 mM NaCl, 50 mM KCl, and 50 mM MgCl2 with 0.002 ml of well solution containing 0.25 M ammonium sulfate, 25% PEG 3350, and 0.1 M HEPES, pH 7.5, and equilibration against 0.1 ml of well solution, X-ray diffraction structure determination and analysis at 1.8-2.2 A resolution [Corynebacterium glutamicum]
Cloning: gene thrB, recombinant expression of His-taged wild-type and mutant enzymes in Escherichia coli strain BL21(DE3) [Corynebacterium glutamicum]
Purification: recombinant His-taged wild-type and mutant enzymes from Escherichia coli strain BL21(DE3) by nickel affinity chromatography and dialysis [Corynebacterium glutamicum]
Names used: CglThrB [Corynebacterium glutamicum]; CThrB [Corynebacterium glutamicum]; ThrB [Corynebacterium glutamicum]

Meshram, R.J.; Shirsath, A.; Aouti, S.; Bagul, K.; Gacche, R.N. Molecular modeling and simulation study of homoserine kinase as an effective leishmanial drug target (2020), J. Mol. Model., 26, 218 .
Organisms: Leishmania major
Protein: LMJF_30_3080 (Q4Q6Y2)
Reaction and mechanism: ATP + L-homoserine = ADP + O-phospho-L-homoserine (possible catalytic mechanism of leishmanial homoserine kinase from molecular simulations)
Natural substrates and products: ATP + L-homoserine -> ADP + O-phospho-L-homoserine
Metals and ions: Mg2+ (required, binding structure, modelling)
Inhibitors (-): (1R,3r,5S)-8-[(1-cyclohexyl-1H-tetrazol-5-yl)methyl]-3-(pyridin-3-yl)-8-azabicyclo[3.2.1]octan-3-ol; (2S)-1-(9H-carbazol-9-yl)-3-(piperazin-1-yl)propan-2-ol; (naphthalen-1-yl)(1,3,5-triazatricyclo[3.3.1.13,7]decan-7-yl)methanone; 1-(3,4-dihydroquinolin-1(2H)-yl)-2-[[1-(4-methylphenyl)-1H-tetrazol-5-yl]sulfanyl]ethan-1-one; 1-[(2R,6S)-2,6-dimethylpiperidin-1-yl]-2-[([1,2,4]triazolo[4,3-a]pyrimidin-3-yl)sulfanyl]ethan-1-one; 1-[(2R,6S)-2,6-dimethylpiperidin-1-yl]-2-[4-(4-methylbenzoyl)piperidin-1-yl]ethan-1-one; 2-[(5-amino-4-phenyl-4H-1,2,4-triazol-3-yl)sulfanyl]-N-(naphthalen-1-yl)acetamide; L-threonine (competitive inhibition); virtual screening of a compound library and docking study, binding free energies, overview; N,N'-(pyridine-2,5-diyl)dicyclohexanecarboxamide; N-[(3r)-adamantan-1-yl]-2-[3-(2-methylphenyl)-6-oxopyridazin-1(6H)-yl]acetamide
Function: molecular modeling and simulation study of homoserine kinase (HSK) as an effective leishmanial drug target. Two MD simulations are performed on HSK enzyme without substrate (for reference), and on the enzyme in complex with the substrate, prosthetic group, and the magnesium ion using the NAMD program with CHARMM all-atom force field. The topology and parameters for the ligands used in this study are obtained from the MATCH web server. Virtual screening of a compound library and docking study. Homology modeling using several templates, overview. The active site of HSK mainly constitutes of two aspartates, two asparagine residues, and an arginine. All these residues are found to be optimally placed in the predicted model (Asn23, Asp29, Asp144, Asn145, and Arg241). Substrate recognition and structure-function analysis
Subunits: the predicted HSK structure contains two distinct domains, the N-terminal domain (1-161, 280-285) and remaining residues constitute the C-terminal domain. The N-terminal domain is formed by two beta-sheets that enclose a core formed of four helices. The active site of HSK is located at the interface of N- and C-domains
Application: drug development (molecular modeling and simulation study of homoserine kinase as an effective leishmanial drug target)
Names used: HSK